Pathway figure: Flux Balance Analysis of the C2 photosynthetic pathway
Paper: The role of photorespiration during the evolution of C4 photosynthesis in the genus Flaveria. Julia Mallmann, et al. eLife. 2014;3:e02478. PMC4103682, F4

Caption: Predicted fluxes if (A) major amino acids and the corresponding oxoacids and dicarbonic acids are allowed to freely diffuse between cells, (B) the α-ketoglutarate and glutamate transfer between mesophyll and bundle sheath was constrained (C) additionally the transfer of alanine and pyruvate between mesophyll and bundle sheath was constrained (D) transfer of all nitrogen containing compounds except for glycine and serine, which are used by the C2cycle were constrained. Fluxes are given in µmol s−1 m−2. Values in brackets show minimum and maximum of flux resulting from flux variability analysis. Flux of dissolved gasses, sucrose, inorganic compounds and processes that carry flux below 1 µmol s−1 m−2 are not shown. The sums of absolute fluxes over the plasmodesmata for the different variants were (A): 17.8 µmol s−1 m−2; (B): 18.4 µmol s−1 m−2; (C): 19.0 µmol s−1 m−2; (D): 22.1 µmol s−1 m−2. See for plasmodesmatal fluxes.DOI: http://dx.doi.org/10.7554/eLife.02478.01210.7554/eLife.02478.013Figure 4—source data 1.Fluxes over plasmodesmata depending on the weight on plasmodesmatal fluxes including flux variability analysis.DOI: http://dx.doi.org/10.7554/eLife.02478.013
